Curated chemical-gene interactions, Comparative Toxicogenomics Database
Organism: Homo sapiens

The compound affects the localization of protein:
- AHR, NFE2L2 (PMID 35405071)

The compound results in decreased activity of protein:
- CSNK2A1 (PMID 32328700)
- TOP2A (PMID 27682608)

The compound affects the expression of mRNA:
- CYP1A1 (PMID 26474839)
- GCLC (PMID 27178040)

The compound results in decreased expression of mRNA:
- MIR1323 (PMID 28007639)
- NFE2L2 (PMID 27178040)

The compound results in increased activity of protein:
- CYP1A1 (PMID 26474839)

The compound results in increased expression of protein:
- L1CAM (PMID 32022557)

Interactions in context:
- [2-methyl-2H-pyrazole-3-carboxylic acid (2-methyl-4-o-tolylazophenyl)amide co-treated with the compound] affects the localization of AHR protein (PMID 35405071)
- [alternariol co-treated with the compound co-treated with 2-methyl-2H-pyrazole-3-carboxylic acid (2-methyl-4-o-tolylazophenyl)amide] affects the localization of AHR protein (PMID 35405071)
- [alternariol co-treated with the compound] promotes the reaction [IL1B protein affects the localization of AHR protein] (PMID 35405071)
- alternariol inhibits the reaction [the compound affects the localization of AHR protein] (PMID 35405071)
- the compound promotes the reaction [IL1B protein affects the localization of AHR protein] (PMID 35405071)
- 2-methyl-2H-pyrazole-3-carboxylic acid (2-methyl-4-o-tolylazophenyl)amide affects the reaction [the compound affects the reaction [IL1B protein affects the expression of CLDN4 mRNA]] (PMID 35405071)
- the compound affects the reaction [IL1B protein affects the expression of CLDN4 mRNA] (PMID 35405071)
- alternariol affects the reaction [the compound affects the reaction [IL1B protein affects the secretion of CXCL8 protein]] (PMID 35405071)
- the compound affects the reaction [alternariol affects the reaction [IL1B protein affects the secretion of CXCL8 protein]] (PMID 35405071)
- the compound affects the reaction [IL1B protein affects the secretion of CXCL8 protein] (PMID 35405071)
- [the compound co-treated with alternariol] affects the reaction [IL1B protein affects the expression of CXCL8 mRNA] (PMID 35405071)
- 2-methyl-2H-pyrazole-3-carboxylic acid (2-methyl-4-o-tolylazophenyl)amide affects the reaction [[alternariol co-treated with the compound] affects the reaction [IL1B protein affects the expression of ITGB1 mRNA]] (PMID 35405071)
- [alternariol co-treated with the compound] affects the reaction [IL1B protein affects the expression of ITGB1 mRNA] (PMID 35405071)
- [alternariol co-treated with the compound] affects the reaction [IL1B protein affects the expression of MMP9 mRNA] (PMID 35405071)
- [alternariol co-treated with the compound] affects the reaction [IL1B protein affects the expression of TJP1 mRNA] (PMID 35405071)
- [alternariol co-treated with the compound] affects the reaction [IL1B protein affects the expression of TJP1 protein] (PMID 35405071)
- the compound affects the reaction [alternariol affects the reaction [IL1B protein affects the expression of MMP2 mRNA]] (PMID 35405071)
- the compound affects the reaction [IL1B protein affects the expression of and affects the localization of TJP1 protein] (PMID 35405071)
- the compound affects the reaction [IL1B protein affects the expression of ITGB1 mRNA] (PMID 35405071)
- the compound affects the reaction [IL1B protein affects the expression of MMP2 mRNA] (PMID 35405071)
- the compound affects the reaction [IL1B protein affects the expression of MMP9 mRNA] (PMID 35405071)
- the compound affects the reaction [IL1B protein affects the expression of TJP1 mRNA] (PMID 35405071)
- the compound affects the reaction [IL1B protein affects the expression of TNF mRNA] (PMID 35405071)
- [the compound co-treated with alternariol] affects the reaction [IL1B protein affects the expression of TNF mRNA] (PMID 35405071)
- the compound results in increased expression of and affects the localization of KEAP1 protein (PMID 27178040)
- [the compound co-treated with alternariol] results in decreased expression of MIR192 mRNA (PMID 28007639)
- [the compound co-treated with alternariol] results in increased expression of MIR224 mRNA (PMID 28007639)
- 2-methyl-2H-pyrazole-3-carboxylic acid (2-methyl-4-o-tolylazophenyl)amide inhibits the reaction [[alternariol co-treated with the compound] affects the localization of NFE2L2 protein] (PMID 35405071)
- 2-methyl-2H-pyrazole-3-carboxylic acid (2-methyl-4-o-tolylazophenyl)amide inhibits the reaction [the compound affects the localization of NFE2L2 protein] (PMID 35405071)
- [alternariol co-treated with the compound] affects the localization of NFE2L2 protein (PMID 35405071)
- the compound results in increased expression of and affects the localization of NFE2L2 protein (PMID 27178040)
- the compound inhibits the reaction [lipopolysaccharide, E coli O55-B5 affects the localization of RELA protein] (PMID 32022557)
- [alternariol co-treated with the compound] results in increased expression of TJP1 protein (PMID 35405071)
- the compound results in increased expression of and affects the localization of TJP1 protein (PMID 35405071)

Effects on cell and tissue processes:
- alternariol promotes the reaction [the compound results in increased cell death], in Hep G2 Cells (PMID 28007639)
- the compound promotes the reaction [alternariol results in increased cell death], in Hep G2 Cells (PMID 28007639)
- the compound results in increased cell death, in Hep G2 Cells (PMID 28007639)
- the compound results in increased cell death, in HT29 Cells (PMID 28007639)
- the compound results in increased cell death, in Colon, Epithelial Cells, Cell Line, Transformed (PMID 28007639)
- [alternariol co-treated with the compound] affects the reaction [IL1B protein affects cellular metabolic process], in Colon, Epithelial Cells, Cell Line, Transformed (PMID 35405071)
- [alternariol co-treated with the compound co-treated with 2-methyl-2H-pyrazole-3-carboxylic acid (2-methyl-4-o-tolylazophenyl)amide] affects the reaction [IL1B protein affects cellular metabolic process], in Colon, Epithelial Cells, Cell Line, Transformed (PMID 35405071)
- the compound results in increased cellular metabolic process, in THP-1 Cells (PMID 32022557)
- [lipopolysaccharide, E coli O55-B5 co-treated with the compound] results in increased cellular metabolic process, in THP-1 Cells (PMID 32022557)
- [methyl-beta-cyclodextrin co-treated with the compound] results in increased cellular metabolic process, in THP-1 Cells (PMID 32022557)
- the compound affects glutathione biosynthetic process, in HT29 Cells (PMID 27178040)
- the compound affects lipid catabolic process, in THP-1 Cells (PMID 32022557)
- [the compound affects lipid catabolic process] which results in increased abundance of Lipid Peroxides, in THP-1 Cells (PMID 32022557)
- [Acetylcysteine co-treated with the compound] affects mitochondrial membrane organization, in THP-1 Cells, Mitochondrial Membranes (PMID 32022557)
- [lipopolysaccharide, E coli O55-B5 co-treated with Acetylcysteine co-treated with the compound] affects mitochondrial membrane organization, in THP-1 Cells, Mitochondrial Membranes (PMID 32022557)
- [lipopolysaccharide, E coli O55-B5 co-treated with methyl-beta-cyclodextrin co-treated with the compound] affects mitochondrial membrane organization, in THP-1 Cells, Mitochondrial Membranes (PMID 32022557)
- [methyl-beta-cyclodextrin co-treated with the compound] affects mitochondrial membrane organization, in THP-1 Cells, Mitochondrial Membranes (PMID 32022557)
- the compound affects mitochondrion localization, in THP-1 Cells, Mitochondria (PMID 32022557)
- the compound affects plasma membrane organization, in THP-1 Cells, Cell Membrane (PMID 32022557)
- [the compound co-treated with lipopolysaccharide, E coli O55-B5 co-treated with methyl-beta-cyclodextrin] affects plasma membrane organization, in THP-1 Cells, Cell Membrane (PMID 32022557)
- the compound inhibits the reaction [[lipopolysaccharide, E coli O55-B5 affects protein import into nucleus] which results in increased import of RELA protein], in THP-1 Cells (PMID 32022557)
- the compound results in increased reactive oxygen species biosynthetic process, in HT29 Cells (PMID 27178040)
- the compound affects superoxide anion generation, in THP-1 Cells (PMID 32022557)
- [the compound affects superoxide anion generation] which results in increased abundance of Superoxides, in THP-1 Cells (PMID 32022557)
- Cholesterol analog promotes the reaction [[the compound affects superoxide anion generation] which results in increased abundance of Superoxides], in THP-1 Cells (PMID 32022557)
- [lipopolysaccharide, E coli O55-B5 co-treated with the compound] affects superoxide anion generation, in THP-1 Cells (PMID 32022557)
- methyl-beta-cyclodextrin analog promotes the reaction [[the compound affects superoxide anion generation] which results in increased abundance of Superoxides], in THP-1 Cells (PMID 32022557)
- methyl-beta-cyclodextrin inhibits the reaction [[the compound affects superoxide anion generation] which results in increased abundance of Superoxides], in THP-1 Cells (PMID 32022557)

Compound: altertoxin II (MeSH C050234)
